Left side:
- hexanoyl-CoA [hexanoyl-CoA(4−)]: CHEBI:62620; formula C27H42N7O17P3S, charge -4; SMILES CCCCCC(=O)SCCNC(=O)CCNC(=O)[C@H](O)C(C)(C)COP(=O)([O-])OP(=O)([O-])OC[C@H]1O[C@@H](n2cnc3c(N)ncnc32)[C@H](O)[C@@H]1OP(=O)([O-])[O-]
- 2 x malonyl-CoA [malonyl-CoA(5−)]: CHEBI:57384; formula C24H33N7O19P3S, charge -5; SMILES CC(C)(COP(=O)([O-])OP(=O)([O-])OC[C@H]1O[C@@H](n2cnc3c(N)ncnc32)[C@H](O)[C@@H]1OP(=O)([O-])[O-])[C@@H](O)C(=O)NCCC(=O)NCCSC(=O)CC(=O)[O-]
- 2 x H(+) [hydron]: CHEBI:15378; formula H, charge 1; SMILES [H+]
Right side:
- 4-hydroxy-6-pentylpyran-2-one: CHEBI:66958; formula C10H14O3, charge 0; SMILES CCCCCc1cc(O)cc(=O)o1
- 2 x CO2 [carbon dioxide]: CHEBI:16526; formula CO2, charge 0; SMILES O=C=O
- 3 x CoA [coenzyme A(4−)]: CHEBI:57287; formula C21H32N7O16P3S, charge -4; SMILES CC(C)(COP(=O)([O-])OP(=O)([O-])OC[C@H]1O[C@@H](n2cnc3c(N)ncnc32)[C@H](O)[C@@H]1OP(=O)([O-])[O-])[C@@H](O)C(=O)NCCC(=O)NCCS
Reaction SMILES (left to right): CCCCCC(=O)SCCNC(=O)CCNC(=O)[C@H](O)C(C)(C)COP(=O)([O-])OP(=O)([O-])OC[C@H]1O[C@@H](N2C=NC3=C2N=CN=C3N)[C@H](O)[C@@H]1OP(=O)([O-])[O-].CC(C)(COP(=O)([O-])OP(=O)([O-])OC[C@H]1O[C@@H](N2C=NC3=C2N=CN=C3N)[C@H](O)[C@@H]1OP(=O)([O-])[O-])[C@@H](O)C(=O)NCCC(=O)NCCSC(=O)CC(=O)[O-].CC(C)(COP(=O)([O-])OP(=O)([O-])OC[C@H]1O[C@@H](N2C=NC3=C2N=CN=C3N)[C@H](O)[C@@H]1OP(=O)([O-])[O-])[C@@H](O)C(=O)NCCC(=O)NCCSC(=O)CC(=O)[O-].[H+].[H+]>>CCCCCC1=CC(O)=CC(=O)O1.O=C=O.O=C=O.CC(C)(COP(=O)([O-])OP(=O)([O-])OC[C@H]1O[C@@H](N2C=NC3=C2N=CN=C3N)[C@H](O)[C@@H]1OP(=O)([O-])[O-])[C@@H](O)C(=O)NCCC(=O)NCCS.CC(C)(COP(=O)([O-])OP(=O)([O-])OC[C@H]1O[C@@H](N2C=NC3=C2N=CN=C3N)[C@H](O)[C@@H]1OP(=O)([O-])[O-])[C@@H](O)C(=O)NCCC(=O)NCCS.CC(C)(COP(=O)([O-])OP(=O)([O-])OC[C@H]1O[C@@H](N2C=NC3=C2N=CN=C3N)[C@H](O)[C@@H]1OP(=O)([O-])[O-])[C@@H](O)C(=O)NCCC(=O)NCCS
Status: approved, chemically balanced.

Enzymes curated in Swiss-Prot (2 proteins, 1 organisms):
- Mycobacterium tuberculosis (strain ATCC 25618 / H37Rv): pks18, Alpha-pyrone synthesis polyketide synthase-like Pks18 (P9WPF1; physiological direction left-to-right; experimental; PMID:12941968, PMID:15286723); pks11, Methyl-branched alkylpyrone synthesis polyketide synthase-like Pks11 (P9WPF3; physiological direction left-to-right; experimental; PMID:12941968)

Literature: PMID:15286723, PMID:12941968

These participants make up RHEA:43452: hexanoyl-CoA + 2 malonyl-CoA + 2 H(+) = 4-hydroxy-6-pentylpyran-2-one + 2 CO2 + 3 CoA
